Curated chemical-gene interactions, Comparative Toxicogenomics Database
Organism: organism not stated

The compound results in decreased activity of protein:
- CYP19A1 (PMID 30608650)

Interactions in context:
- the compound promotes the reaction [ESR1 protein binds to ESR1 protein] (PMID 34848279)

Effects on cell and tissue processes:
- the compound results in increased intracellular estrogen receptor signaling pathway (PMID 30608650)

Compound: 8-prenylnaringenin (MeSH C119737)
